# 4-Aminobutanoyl-CoA
KEGG compound C02801

Properties:
  Formula: C25H43N8O17P3S
  Exact mass: 852.1680
  Mol weight: 852.64

Reactions:
  4-Acetamidobutanoyl-CoA + H2O <=> Acetate + 4-Aminobutanoyl-CoA (R04056, EC 3.5.1.51)

Classification:
  Lipids > FA  Fatty acyls > FA07 Fatty esters > FA0705 Fatty acyl CoAs

Cross-references:
  PubChem: 5751
  ChEBI: 15496
  LIPIDMAPS: LMFA07050262
  NIKKAJI: J2.739.596A
